# transforming growth factor, beta 3 (TGFB3)
Organism: Homo sapiens

Receptors in cell-cell communication lists:
1. TGFBR 1/2/3: listed by Kirouac 2010